Increase, Oxidative Stress
Key event 1392, AOP-Wiki

Level of organisation: Molecular
Component: process oxidative stress (MP:0003674), action increased
Upstream events: Decreased protection against oxidative stress; Increase, Reactive oxygen species; N/A, Parent compound is converted to the reactive metabolite and forms free radicals leading to oxidation of heme iron(II) in hemoglobin to iron(III); Increased, blood uric acid concentration; persistent, cytotoxicity (pleura or peritoneum); Occurrence, renal ischemia; Altered, Protein Production; Activation of Cyp2E1; CYP2E1 Activation; Deposition of Ionizing Energy; Mitochondrial dysfunction EMPTY; Inhibition, Mitochondrial Electron Transport Chain Complexes; Increase in reactive oxygen and nitrogen species (RONS); Altered gene expression, NRF2 dependent antioxidant pathway; Non-coding RNA expression profile alteration; Superoxide generation, increased; Induction, CYP1A2/CYP1A5; Increase, Mitochondrial dysfunction; Deposition of Energy; Increased intracelluar Iron accumulation; NFE2/Nrf2 repression; Activation of PPAR; Increased, Intracellular Calcium overload; MIE-B: Photoactivation / photoproduct formation leading to ROS generation; Increase, Hepatocellular lipotoxicity; Gut derived PAMPs, increased; Aryl hydrocarbon receptor（AhR）activation; Up Regulation, CYP1A1
Downstream events: Glutamate dyshomeostasis; Increase, Cell injury/death; Down Regulation, Gulcose-6-phosphate dehydrogenase; Damaging, Red blood cells; hemolysis; Occurrence, renal proximal tubular necrosis; Increased, secretion of local growth factors; Increase, DNA damage; Hepatocytotoxicity; Liver Cancer; Lipid Peroxidation; Unfolded Protein Response; Increase, Oxidative DNA damage; Increase, Lipid peroxidation; Increase, Protein oxidation; Increase, Oocyte apoptosis; Cilia Beat Frequency, Decreased; Cystic Fibrosis Transmembrane Regulator Function, Decreased; FOXJ1 Protein, Decreased; Hyperphosphorylation of Tau; Increase, Mitochondrial dysfunction; Increase, Apoptosis; N/A, Neurodegeneration; Pulmonary inflammation; Thyroid hormone synthesis, Decreased; Increase, Endothelial Dysfunction; Increased, LDL uptake; Proteasomal dysfunction; Accumulation of misfolded proteins; Mitochondrial Injury; Increase, DNA strand breaks; Altered Stress Response Signaling; Increased Pro-inflammatory mediators; Altered, Nitric Oxide Levels; Decreased, Neuronal network function in adult brain; Increase, Inflammation; Increased Modified Proteins; Occurrence of Cataracts; Altered Bone Cell Homeostasis; Increase, Cell death; Altered Cell Differentiation Signaling; Tissue resident cell activation; Impaired insulin signaling; Decrease of neuronal network function; Activation of inflammation pathway; Abnormal expression of NO; Activated ANG/Tie2 pathway; Activation, Dll4-Notch pathway; Activated BMP/TGF-beta pathway; Activated Wnt/Frizzled pathway; KE4 : Uncoupling, eNOS; Activated AKT/ERK/PI3K pathway; Inhibition VEGF/VEGFR pathway; Apoptosis; Neuroinflammation; The NO synthase pathway activation; Ferroptosis related pathways activation; Repressed expression of steroidogenic enzymes; Elevated mitochondrial ROS and dysfunction; Increase, TDP-43 aggregation; Inflammation, Liver; Impact on sirtuins-related aging signaling pathway gene expression; Increase, Cytotoxicity (hepatocytes)
Taxa (evidence): rodents (high), Homo sapiens (high)
Life stages: All life stages (high)
Sex: Mixed (high)

Part of:
- Binding of electrophilic chemicals to SH(thiol)-group of proteins and /or to seleno-proteins involved in protection against oxidative stress during brain development leads to impairment of learning and memory (AOP 17, as key event)
- Calcium-mediated neuronal ROS production and energy imbalance (AOP 26, as adverse outcome)
- Oxidation of iron in hemoglobin leading to hematotoxicity (AOP 31, as key event)
- Organic anion transporter (OAT1) inhibition leading to renal failure and mortality (AOP 138, as key event)
- Chronic cytotoxicity of the serous membrane leading to pleural/peritoneal mesotheliomas in the rat. (AOP 171, as key event)
- Cyclooxygenase 1 (COX1) inhibition leading to renal failure and mortality (AOP 177, as key event)
- unknown MIE leading to renal failure and mortality (AOP 186, as key event)
- Estrogen receptor activation leading to breast cancer (AOP 200, as key event)
- Cyp2E1 Activation Leading to Liver Cancer (AOP 220, as key event)
- CYP2E1 activation and formation of protein adducts leading to neurodegeneration (AOP 260, as key event)
- Binding of electrophilic chemicals to SH(thiol)-group of proteins and /or to seleno-proteins involved in protection against oxidative stress leads to chronic kidney disease (AOP 284, as key event)
- Increase in reactive oxygen species leading to growth inhibition via oxidative DNA damage and cell cycle disruption (AOP 324, as key event)
- Increase in reactive oxygen species leading to growth inhibition via oxidative DNA damage and cell death (AOP 325, as key event)
- Increase in reactive oxygen species leading to growth inhibition via lipid peroxidation and decreased cell proliferation (AOP 326, as key event)
- Increase in reactive oxygen species leading to growth inhibition via lipid peroxidation and cell death (AOP 331, as key event)
- Increase in reactive oxygen species leading to growth inhibition via protein oxidation and decreased cell proliferation (AOP 332, as key event)
- Increase in reactive oxygen species leading to growth inhibition via protein oxidation and cell death (AOP 333, as key event)
- Dysregulated prolonged Toll Like Receptor 9 (TLR9) activation leading to Multi Organ Failure involving Acute Respiratory Distress Syndrome (ARDS) (AOP 377, as key event)
- Deposition of ionizing energy leads to population decline via impaired meiosis (AOP 396, as key event)
- Oxidative stress Leading to Decreased Lung Function (AOP 411, as molecular initiating event)
- Oxidative stress Leading to Decreased Lung Function via CFTR dysfunction (AOP 424, as molecular initiating event)
- Oxidative Stress Leading to Decreased Lung Function via Decreased FOXJ1 (AOP 425, as molecular initiating event)
- A cholesterol/glucose dysmetabolism initiated Tau-driven AOP toward memory loss (AO) in sporadic Alzheimer's Disease with plausible MIE's plug-ins for environmental neurotoxicants (AOP 429, as key event)
- Inhibition of mitochondrial electron transport chain (ETC) complexes leading to kidney toxicity (AOP 437, as key event)
- Ionizing radiation leads to reduced reproduction in Eisenia fetida via reduced spermatogenesis and cocoon hatchability (AOP 444, as key event)
- Kidney failure induced by inhibition of mitochondrial electron transfer chain through apoptosis, inflammation and oxidative stress pathways (AOP 447, as key event)
- Inhibition of AChE and activation of CYP2E1 leading to sensory axonal peripheral neuropathy and mortality (AOP 450, as key event)
- Adverse outcome pathway of PM-induced respiratory toxicity (AOP 452, as key event)
- Succinate dehydrogenase inhibition leading to increased insulin resistance through reduction in circulating thyroxine (AOP 457, as key event)
- AhR activation in the thyroid leading to Subsequent Adverse Neurodevelopmental Outcomes in Mammals (AOP 459, as key event)
- Activation of reactive oxygen species leading the atherosclerosis (AOP 462, as key event)
- Calcium overload in dopaminergic neurons of the substantia nigra leading to parkinsonian motor deficits (AOP 464, as key event)
- Deposition of energy leads to abnormal vascular remodeling (AOP 470, as key event)
- Neuron defect induced early behavioral change (AOP 471, as key event)
- DNA adduct formation leading to kidney failure (AOP 472, as key event)
- Adverse Outcome Pathways diagram related to PBDEs associated male reproductive toxicity (AOP 476, as key event)
- Deposition of energy leading to occurrence of cataracts (AOP 478, as key event)
- Mitochondrial complexes inhibition leading to left ventricular function decrease via increased myocardial oxidative stress (AOP 479, as key event)
- AOPs of amorphous silica nanoparticles: ROS-mediated oxidative stress increased respiratory dysfunction and diseases. (AOP 481, as key event)
- Deposition of energy leading to occurrence of bone loss (AOP 482, as key event)
- Deposition of Energy Leading to Learning and Memory Impairment (AOP 483, as key event)
- Increased reactive oxygen species production leading to decreased cognitive function (AOP 488, as key event)
- ERa inactivation alters mitochondrial functions and insulin signalling in skeletal muscle and leads to insulin resistance and metabolic syndrome (AOP 497, as key event)
- Excessive iron accumulation leading to neurological disorders (AOP 501, as key event)
- Reactive Oxygen Species (ROS) formation leads to cancer via inflammation pathway (AOP 505, as key event)
- Nrf2 inhibition leading to vascular disrupting effects via inflammation pathway (AOP 507, as key event)
- Nrf2 inhibition leading to vascular disrupting effects through activating apoptosis signal pathway and mitochondrial dysfunction (AOP 509, as key event)
- Demethylation of PPAR promotor leading to vascular disrupting effects (AOP 510, as key event)
- The AOP framework on ROS-mediated oxidative stress induced vascular disrupting effects (AOP 511, as key event)
- Essential element imbalance leads to reproductive failure via oxidative stress (AOP 521, as key event)
- Succinate dehydrogenase (SDH) inhibition leads to oxidative stress (AOP 534, as adverse outcome)
- Binding and activation of GPER leading to learning and memory impairments (AOP 535, as key event)
- Adverse outcome pathway of PFAS-induced vascular disrupting effects  via activating oxidative stress related pathways (AOP 538, as key event)
- Oxidative Stress in the Fish Ovary Leads to Reproductive Impairment via Reduced Vitellogenin Production (AOP 540, as key event)
- Emerging OPFRS reproductive outcome pathway (AOP 595, as key event)
- Excessive reactive oxygen species leading to growth inhibition via protein oxidation and cell injury/death (AOP 596, as key event)
- Excessive reactive oxygen species leading to growth inhibition via protein oxidation and reduced cell proliferation (AOP 598, as key event)
- Excessive reactive oxygen species leading to growth inhibition via fatty acid oxidation and cell injury/death (AOP 599, as key event)
- Excessive reactive oxygen species leading to growth inhibition via fatty acid oxidation and reduced cell growth (AOP 600, as key event)
- Excessive reactive oxygen species leading to growth inhibition via fatty acid oxidation and reduced cell proliferation (AOP 601, as key event)
- Excessive reactive oxygen species leading to growth inhibition via oxidative DNA damage (AOP 602, as key event)
- Excessive reactive oxygen species leading to growth inhibition via protein oxidation and cell cycle disruption (AOP 603, as key event)
- Thyroid Hormone Excess Leading to Reduced, Swimming Performance via Hypomyelination (AOP 608, as key event)
- organic UV filter and its Photoproducts reproductive toxicity pathways (AOP 616, as key event)
- Calcineurin inhibitor induced nephrotoxicity leading to kidney failure (AOP 622, as key event)
- Increased 11β-Hydroxysteroid dehydrogenase type 1 activity leading to MASLD progression via insulin resistance-associated oxidative stress (AOP 625, as key event)
- Increased 11β-Hydroxysteroid dehydrogenase type 1 activity leading to MASLD progression via lipogenesis-associated oxidative stress (AOP 628, as key event)
- Increase in reactive oxygen species (ROS) leading to human amyotrophic lateral sclerosis (ALS) (AOP 636, as key event)
- Intestinal FXR inhibition leading to steatohepatitis via gut‑liver axis dysregulation (AOP 642, as key event)
- Binding and activation of AhR lead to cardiovascular aging (AOP 645, as key event)
- Binding and activation of AhR/PPARγ lead to lipid metabolism disorders (AOP 646, as key event)
- ROS formation leading to growth inhibition modulated by the Keap1–Nrf2 antioxidant response (AOP 647, as key event)

How it works:
Oxidative stress is defined as an imbalance in the production of reactive oxygen species (ROS) and antioxidant defenses. High levels of oxidizing free radicals can be very damaging to cells and molecules within the cell.  As a result, the cell has important defense mechanisms to protect itself from ROS. For example, Nrf2 is a transcription factor and master regulator of the oxidative stress response. During periods of oxidative stress, Nrf2-dependent changes in gene expression are important in regaining cellular homeostasis (Nguyen, et al., 2009) and can be used as indicators of the presence of oxidative stress in the cell.
In addition to the directly damaging actions of ROS, cellular oxidative stress also changes cellular activities on a molecular level. Redox sensitive proteins have altered physiology in the presence and absence of ROS, which is caused by the oxidation of sulfhydryls to disulfides on neighboring amino acids (Antelmann & Helmann 2011). Importantly Keap1, the negative regulator of Nrf2, is regulated in this manner (Itoh, et al. 2010).
ROS also undermine the mitochondrial defense system from oxidative damage. The antioxidant systems consist of superoxide dismutase, catalase, glutathione peroxidase and glutathione reductase, as well as antioxidants such as α-tocopherol and ubiquinol, or antioxidant vitamins and minerals including vitamin E, C, carotene, lutein, zeaxanthin, selenium, and zinc (Fletcher, 2010). The enzymes, vitamins and minerals catalyze the conversion of ROS to non-toxic molecules such as water and O2. However, these antioxidant systems are not perfect and endogenous metabolic processes and/or exogenous oxidative influences can trigger cumulative oxidative injuries to the mitochondria, causing a decline in their functionality and efficiency, which further promotes cellular oxidative stress (Balasubramanian, 2000; Ganea & Harding, 2006; Guo et al., 2013; Karimi et al., 2017). 
However, an emerging viewpoint suggests that ROS-induced modifications may not be as detrimental as previously thought, but rather contribute to signaling processes (Foyer et al., 2017).
Sources of ROS Production
Direct Sources: Direct sources involve the deposition of energy onto water molecules, breaking them into active radical species. When ionizing radiation hits water, it breaks it into hydrogen (H*) and hydroxyl (OH*) radicals by destroying its bonds. The hydrogen will create hydroxyperoxyl free radicals (HO2*) if oxygen is available, which can then react with another of itself to form hydrogen peroxide (H2O2) and more O2 (Elgazzar and Kazem, 2015). Antioxidant mechanisms are also affected by radiation, with catalase (CAT) and peroxidase (POD) levels rising as a result of exposure (Seen et al. 2018; Ahmad et al. 2021).
Indirect Sources: An indirect source of ROS is the mitochondria, which is one of the primary producers in eukaryotic cells (Powers et al., 2008). As much as 2% of the electrons that should be going through the electron transport chain in the mitochondria escape, allowing them an opportunity to interact with surrounding structures. Electron-oxygen reactions result in free radical production, including the formation of hydrogen peroxide (H2O2) (Zhao et al., 2019). The electron transport chain, which also creates ROS, is activated by free adenosine diphosphate (ADP), O2, and inorganic phosphate (Pi) (Hargreaves et al. 2020; Raimondi et al. 2020; Vargas-Mendoza et al. 2021). The first and third complexes of the transport chain are the most relevant to mammalian ROS production (Raimondi et al., 2020). The mitochondria has its own set of DNA and it is a prime target of oxidative damage (Guo et al., 2013). ROS is also produced through nicotinamide adenine dinucleotide phosphate oxidase (Nox) stimulation, an event commenced by angiotensin II, a product/effector of the renin-angiotensin system (Nguyen Dinh Cat et al. 2013; Forrester et al. 2018). Other ROS producers include xanthine oxidase, immune cells (macrophage, neutrophils, monocytes, and eosinophils), phospholipase A2 (PLA2), monoamine oxidase (MAO), and carbon-based nanomaterials (Powers et al. 2008; Jacobsen et al. 2008; Vargas-Mendoza et al. 2021).

How it is measured or detected:
Oxidative Stress: Direct measurement of ROS is difficult because ROS are unstable. The presence of ROS can be assayed indirectly by measurement of cellular antioxidants, or by ROS-dependent cellular damage. Listed below are common methods for detecting the KE, however there may be other comparable methods that are not listed
- Detection of ROS by chemiluminescence (https://www.sciencedirect.com/science/article/abs/pii/S0165993606001683)
- Detection of ROS by chemiluminescence is also described in OECD TG 495 to assess phototoxic potential.
- Glutathione (GSH) depletion. GSH can be measured by assaying the ratio of reduced to oxidized glutathione (GSH:GSSG) using a commercially available kit (e.g., http://www.abcam.com/gshgssg-ratio-detection-assay-kit-fluorometric-green- ab138881.html).
- TBARS. Oxidative damage to lipids can be measured by assaying for lipid peroxidation using TBARS (thiobarbituric acid reactive substances) using a commercially available kit.
- 8-oxo-dG. Oxidative damage to nucleic acids can be assayed by measuring 8-oxo-dG adducts (for which there are a number of ELISA based commercially available kits),or HPLC, described in Chepelev et al. (Chepelev, et al. 2015).
Molecular Biology: Nrf2. Nrf2’s transcriptional activity is controlled post-translationally by oxidation of Keap1. Assay for Nrf2 activity include:
- Immunohistochemistry for increases in Nrf2 protein levels and translocation into the nucleus Western blot for increased Nrf2 protein levels
- Western blot of cytoplasmic and nuclear fractions to observe translocation of Nrf2 protein from the cytoplasm to the nucleus qPCR of Nrf2 target genes (e.g., Nqo1, Hmox-1, Gcl, Gst, Prx, TrxR, Srxn), or by commercially available pathway-based qPCR array (e.g., oxidative stress array from SABiosciences)
- Whole transcriptome profiling by microarray or RNA-seq followed by pathway analysis (in IPA, DAVID, metacore, etc.) for enrichment of the Nrf2 oxidative stress response pathway (e.g., Jackson et al. 2014)
- OECD TG422D describes an ARE-Nrf2 Luciferase test method
In general, there are a variety of commercially available colorimetric or fluorescent kits for detecting Nrf2 activation.
Assay Type & Measured Content | Description | Dose Range Studied | Assay Characteristics (Length/Ease of use/Accuracy)
ROS Formation in the Mitochondria assay (Shaki et al., 2012) | “The mitochondrial ROS measurement was performed flow cytometry using DCFH-DA. Briefly, isolated kidney mitochondria were incubated with UA (0, 50, 100 and 200 µM) in respiration buffer containing (0.32 mM sucrose, 10mM Tris, 20 mM Mops, 50 µM EGTA, 0.5 mM MgCl2, 0.1 mM KH2PO4 and 5 mM sodium succinate) [32]. In the interval times of 5, 30 and 60 min following the UA addition, a sample was taken and DCFH-DA was added (final concentration, 10 µM) to mitochondria and was then incubated for 10 min.Uranyl acetate-induced ROS generation in isolated kidney mitochondria were determined through the flow cytometry (Partec, Deutschland) equipped with a 488-nm argon ion laser and supplied with the Flomax software and the signals were obtained using a 530-nm bandpass filter (FL-1 channel). Each determination is based on the mean fluorescence intensity of 15,000 counts.” | 0, 50,100 and 200 µM of Uranyl Acetate | Long/ Easy High accuracy
Mitochondrial Antioxidant Content Assay Measuring GSH content (Shaki et al., 2012) | “GSH content was determined using DTNB as the indicator and spectrophotometer method for the isolated mitochondria. The mitochondrial fractions (0.5 mg protein/ml) were incubated with various concentrations of uranyl acetate for 1 h at 30 °C and then 0.1 ml of mitochondrial fractions was added into 0.1 mol/l of phosphate buffers and 0.04% DTNB in a total volume of 3.0 ml (pH 7.4). The developed yellow color was read at 412 nm on a spectrophotometer (UV-1601 PC, Shimadzu, Japan). GSH content was expressed as µg/mg protein.” | 0, 50, 100, or 200 µM Uranyl Acetate |
H2O2 Production Assay Measuring H2O2 Production in isolated mitochondria (Heyno et al., 2008) | “Effect of CdCl2 and antimycin A (AA) on H2O2 production in isolated mitochondria from potato. H2O2 production was measured as scopoletin oxidation. Mitochondria were incubated for 30 min in the measuring buffer (see the Materials and Methods) containing 0.5 mM succinate as an electron donor and 0.2 µM mesoxalonitrile 3‐chlorophenylhydrazone (CCCP) as an uncoupler, 10 U horseradish peroxidase and 5 µM scopoletin.” | 0, 10, 30 µM Cd2+ 2 µM antimycin A |
Flow Cytometry ROS & Cell Viability (Kruiderig et al., 1997) | “For determination of ROS, samples taken at the indicated time points were directly transferred to FACScan tubes. Dih123 (10 mM, final concentration) was added and cells were incubated at 37°C in a humidified atmosphere (95% air/5% CO2) for 10 min. At t 5 9, propidium iodide (10 mM, final concentration) was added, and cells were analyzed by flow cytometry at 60 ml/min. Nonfluorescent Dih123 is cleaved by ROS to fluorescent R123 and detected by the FL1 detector as described above for Dc (Van de Water 1995)”“For determination of ROS, samples taken at the indicated time points were directly transferred to FACScan tubes. Dih123 (10 mM, final concentration) was added and cells were incubated at 37°C in a humidified atmosphere (95% air/5% CO2) for 10 min. At t 5 9, propidium iodide (10 mM, final concentration) was added, and cells were analyzed by flow cytometry at 60 ml/min. Nonfluorescent Dih123 is cleaved by ROS to fluorescent R123 and detected by the FL1 detector as described above for Dc (Van de Water 1995)” | | Strong/easy medium
DCFH-DA Assay Detection of hydrogen peroxide production (Yuan et al., 2016) | Intracellular ROS production was measured using DCFH-DA as a probe. Hydrogen peroxide oxidizes DCFH to DCF. The probe is hydrolyzed intracellularly to DCFH carboxylate anion. No direct reaction with H2O2 to form fluorescent production. | 0-400 µM | Long/ Easy High accuracy
H2-DCF-DAAssay Detection of superoxide production (Thiebault etal., 2007) | This dye is a stable nonpolar compound which diffuses readily into the cells and yields H2-DCF. Intracellular OH or ONOO- react with H2-DCF when cells contain peroxides, to form the highly fluorescent compound DCF, which effluxes the cell. Fluorescence intensity of DCF is measured using a fluorescence spectrophotometer. | 0–600 µM | Long/ Easy High accuracy
CM-H2DCFDA Assay (Eruslanov & Kusmartsev, 2009) | The dye (CM-H2DCFDA) diffuses into the cell and is cleaved by esterases, the thiol reactive chlormethyl group reacts with intracellular glutathione which can be detected using flow cytometry. | | Long/Easy/ High Accuracy
Method of Measurement | References | Description | OECD-Approved Assay
Chemiluminescence | (Lu, C. et al., 2006; Griendling, K. K., et al., 2016) | ROS can induce electron transitions in molecules, leading to electronically excited products. When the electrons transition back to ground state, chemiluminescence is emitted and can be measured. Reagents such as luminol and lucigenin are commonly used to amplify the signal. | No
Spectrophotometry | (Griendling, K. K., et al., 2016) | NO has a short half-life. However, if it has been reduced to nitrite (NO2-), stable azocompounds can be formed via the Griess Reaction, and further measured by spectrophotometry. | No
Direct or Spin Trapping-Based electron paramagnetic resonance (EPR) Spectroscopy | (Griendling, K. K., et al., 2016) | The unpaired electrons (free radicals) found in ROS can be detected with EPR and is known as electron paramagnetic resonance. A variety of spin traps can be used. | No
Nitroblue Tetrazolium Assay | (Griendling, K. K., et al., 2016) | The Nitroblue Tetrazolium assay is used to measure O2.− levels. O2.− reduces nitroblue tetrazolium (a yellow dye) to formazan (a blue dye), and can be measured at 620 nm. | No
Fluorescence analysis of dihydroethidium (DHE) or Hydrocyans | (Griendling, K. K., et al., 2016) | Fluorescence analysis of DHE is used to measure O2.− levels. O2.− is reduced to O2 as DHE is oxidized to 2-hydroxyethidium, and this reaction can be measured by fluorescence. Similarly, hydrocyans can be oxidized by any ROS, and measured via fluorescence. | No
Amplex Red Assay | (Griendling, K. K., et al., 2016) | Fluorescence analysis to measure extramitochondrial or extracellular H2O2 levels. In the presence of horseradish peroxidase and H2O2, Amplex Red is oxidized to resorufin, a fluorescent molecule measurable by plate reader. | No
Dichlorodihydrofluorescein Diacetate (DCFH-DA) | (Griendling, K. K., et al., 2016) | An indirect fluorescence analysis to measure intracellular H2O2 levels. H2O2 interacts with peroxidase or heme proteins, which further react with DCFH, oxidizing it to dichlorofluorescein (DCF), a fluorescent product. | No
HyPer Probe | (Griendling, K. K., et al., 2016) | Fluorescent measurement of intracellular H2O2 levels. HyPer is a genetically encoded fluorescent sensor that can be used for in vivo and in situ imaging. | No
Cytochrome c Reduction Assay | (Griendling, K. K., et al., 2016) | The cytochrome c reduction assay is used to measure O2.− levels. O O2.− is reduced to O2 as ferricytochrome c is oxidized to ferrocytochrome c, and this reaction can be measured by an absorbance increase at 550 nm. | No
Proton-electron double-resonance imaging (PEDRI) | (Griendling, K. K., et al., 2016) | The redox state of tissue is detected through nuclear magnetic resonance/magnetic resonance imaging, with the use of a nitroxide spin probe or biradical molecule. | No
Glutathione (GSH) depletion | (Biesemann, N. et al., 2018) | A downstream target of the Nrf2 pathway is involved in GSH synthesis. As an indication of oxidation status, GSH can be measured by assaying the ratio of reduced to oxidized glutathione (GSH:GSSG) using a commercially available kit (e.g., http://www.abcam.com/gshgssg-ratio-detection-assay-kit-fluorometric-green-ab138881.html). | No
Thiobarbituric acid reactive substances (TBARS) | (Griendling, K. K., et al., 2016) | Oxidative damage to lipids can be measured by assaying for lipid peroxidation with TBARS using a commercially available kit. | No
Protein oxidation (carbonylation) | (Azimzadeh et al., 2017; Azimzadeh et al., 2015; Ping et al., 2020) | Can be determined with ELISA or a commercial assay kit. Protein oxidation can indicate the level of oxidative stress. | No
Seahorse XFp Analyzer | Leung et al. 2018 | The Seahorse XFp Analyzer provides information on mitochondrial function, oxidative stress, and metabolic dysfunction of viable cells by measuring respiration (oxygen consumption rate; OCR) and extracellular pH (extracellular acidification rate; ECAR). | No
Molecular Biology: Nrf2. Nrf2’s transcriptional activity is controlled post-translationally by oxidation of Keap1. Assays for Nrf2 activity include: 
Method of Measurement | References | Description | OECD-Approved Assay
Immunohistochemistry | (Amsen, D., de Visser, K. E., and Town, T., 2009) | Immunohistochemistry for increases in Nrf2 protein levels and translocation into the nucleus | No
qPCR | (Forlenza et al., 2012) | qPCR of Nrf2 target genes (e.g., Nqo1, Hmox-1, Gcl, Gst, Prx, TrxR, Srxn), or by commercially available pathway-based qPCR array (e.g., oxidative stress array from SABiosciences) | No
Whole transcriptome profiling via microarray or via RNA-seq followed by a pathway analysis | (Jackson, A. F. et al., 2014) | Whole transcriptome profiling by microarray or RNA-seq followed by pathway analysis (in IPA, DAVID, metacore, etc.) for enrichment of the Nrf2 oxidative stress response pathway | No
Update - non-endorsed (by You Song, 02/09/2026)
ToxCast/Tox21 assays (invitrodb v4.3): ATG_NRF2_ARE_CIS; Tox21_ARE_BLA_Agonist_ratio; TOX21_ARE_KS_LUC_Agonist; LTEA_HepaRG_NFE2L2; LTEA_HepaRG_GCLC; LTEA_HepaRG_CAT

Taxonomic applicability:
Taxonomic applicability: Occurrence of oxidative stress is not species specific.
Life stage applicability: Occurrence of oxidative stress is not life stage specific.
Sex applicability: Occurrence of oxidative stress is not sex specific.
Evidence for perturbation by prototypic stressor: There is evidence of the increase of oxidative stress following perturbation from a variety of stressors including exposure to ionizing radiation and altered gravity (Bai et al., 2020; Ungvari et al., 2013; Zhang et al., 2009).

References:
Ahmad, S. et al. (2021), “60Co-γ Radiation Alters Developmental Stages of Zeugodacus cucurbitae (Diptera: Tephritidae) Through Apoptosis Pathways Gene Expression”, Journal Insect Science, Vol. 21/5, Oxford University Press, Oxford, https://doi.org/10.1093/jisesa/ieab080
Antelmann, H. and J. D. Helmann (2011), “Thiol-based redox switches and gene regulation.”, Antioxidants & Redox Signaling, Vol. 14/6, Mary Ann Leibert Inc., Larchmont, https://doi.org/10.1089/ars.2010.3400
Amsen, D., de Visser, K. E., and Town, T. (2009), “Approaches to determine expression of inflammatory cytokines”, in Inflammation and Cancer, Humana Press, Totowa, https://doi.org/10.1007/978-1-59745-447-6_5 
Azimzadeh, O. et al. (2015), “Integrative Proteomics and Targeted Transcriptomics Analyses in Cardiac Endothelial Cells Unravel Mechanisms of Long-Term Radiation-Induced Vascular Dysfunction”, Journal of Proteome Research, Vol. 14/2, American Chemical Society, Washington, https://doi.org/10.1021/pr501141b
Azimzadeh, O. et al. (2017), “Proteome analysis of irradiated endothelial cells reveals persistent alteration in protein degradation and the RhoGDI and NO signalling pathways”, International Journal of Radiation Biology, Vol. 93/9, Informa, London, https://doi.org/10.1080/09553002.2017.1339332
Azzam, E. I. et al. (2012), “Ionizing radiation-induced metabolic oxidative stress and prolonged cell injury”, Cancer Letters, Vol. 327/1-2, Elsevier, Ireland, https://doi.org/10.1016/j.canlet.2011.12.012
Bai, J. et al. (2020), “Irradiation-induced senescence of bone marrow mesenchymal stem cells aggravates osteogenic differentiation dysfunction via paracrine signaling”, American Journal of Physiology - Cell Physiology, Vol. 318/5, American Physiological Society, Rockville, https://doi.org/10.1152/ajpcell.00520.2019.
Balasubramanian, D (2000), “Ultraviolet radiation and cataract”, Journal of ocular pharmacology and therapeutics, Vol. 16/3, Mary Ann Liebert Inc., Larchmont, https://doi.org/10.1089/jop.2000.16.285.  
Biesemann, N. et al., (2018), “High Throughput Screening of Mitochondrial Bioenergetics in Human Differentiated Myotubes Identifies Novel Enhancers of Muscle Performance in Aged Mice”, Scientific Reports, Vol. 8/1, Nature Portfolio, London, https://doi.org/10.1038/s41598-018-27614-8. 
Elgazzar, A. and N. Kazem. (2015), “Chapter 23: Biological effects of ionizing radiation” in The Pathophysiologic Basis of Nuclear Medicine, Springer, New York, pp. 540-548
Eruslanov, E., & Kusmartsev, S. (2010). Identification of ROS using oxidized DCFDA and flow-cytometry. Methods in molecular biology ,N.J., Vol. 594, https://doi.org/10.1007/978-1-60761-411-1_4
Fletcher, A. E (2010), “Free radicals, antioxidants and eye diseases: evidence from epidemiological studies on cataract and age-related macular degeneration”, Ophthalmic Research, Vol. 44, Karger International, Basel, https://doi.org/10.1159/000316476. 
Forlenza, M. et al. (2012), “The use of real-time quantitative PCR for the analysis of cytokine mRNA levels” in Cytokine Protocols, Springer, New York, https://doi.org/10.1007/978-1-61779-439-1_2 
Forrester, S.J. et al. (2018), “Angiotensin II Signal Transduction: An Update on Mechanisms of Physiology and Pathophysiology”, Physiological Reviews, Vol. 98/3, American Physiological Society, Rockville, https://doi.org/10.1152/physrev.00038.201
Foyer, C. H., A. V. Ruban, and G. Noctor (2017), “Viewing oxidative stress through the lens of oxidative signalling rather than damage”, Biochemical Journal, Vol. 474/6, Portland Press, England, https://doi.org/10.1042/BCJ20160814
Ganea, E. and J. J. Harding (2006), “Glutathione-related enzymes and the eye”, Current eye research, Vol. 31/1, Informa, London, https://doi.org/10.1080/02713680500477347. 
Griendling, K. K. et al. (2016), “Measurement of reactive oxygen species, reactive nitrogen species, and redox-dependent signaling in the cardiovascular system: a scientific statement from the American Heart Association”, Circulation research, Vol. 119/5, Lippincott Williams & Wilkins, Philadelphia, https://doi.org/10.1161/RES.0000000000000110
Guo, C. et al. (2013), “Oxidative stress, mitochondrial damage and neurodegenerative diseases”, Neural regeneration research, Vol. 8/21, Publishing House of Neural Regeneration Research, China, https://doi.org/10.3969/j.issn.1673-5374.2013.21.009
Hargreaves, M., and L. L. Spriet (2020), “Skeletal muscle energy metabolism during exercise.”, Nature Metabolism, Vol. 2, Nature Portfolio, London, https://doi.org/10.1038/s42255-020-0251-4
Hladik, D. and S. Tapio (2016), “Effects of ionizing radiation on the mammalian brain”, Mutation Research/Reviews in Mutation Research, Vol. 770, Elsevier, Amsterdam, https://doi.org/10.1016/j.mrrev.2016.08.003
Itoh, K., J. Mimura and M. Yamamoto (2010), “Discovery of the negative regulator of Nrf2, Keap1: a historical overview”, Antioxidants & Redox Signaling, Vol. 13/11, Mary Ann Leibert Inc., Larchmont, https://doi.org/10.1089/ars.2010.3222
Jackson, A.F. et al. (2014), “Case study on the utility of hepatic global gene expression profiling in the risk assessment of the carcinogen furan.”, Toxicology and Applied Pharmacology, Vol. 274/11, Elsevier, Amsterdam, https://doi.org/10.1016/j.taap.2013.10.019
Jacobsen, N.R. et al. (2008), “Genotoxicity, cytotoxicity, and reactive oxygen species induced by single-walled carbon nanotubes and C60 fullerenes in the FE1-MutaTM Mouse lung epithelial cells”, Environmental and Molecular Mutagenesis, Vol. 49/6, John Wiley & Sons, Inc., Hoboken, https://doi.org/10.1002/em.20406
Karimi, N. et al. (2017), “Radioprotective effect of hesperidin on reducing oxidative stress in the lens tissue of rats”, International Journal of Pharmaceutical Investigation, Vol. 7/3, Phcog Net, Bengaluru, https://doi.org/10.4103/jphi.JPHI_60_17. 
Leung, D.T.H., and Chu, S. (2018), “Measurement of Oxidative Stress: Mitochondrial Function Using the Seahorse System” In: Murthi, P., Vaillancourt, C. (eds) Preeclampsia. Methods in Molecular Biology, vol 1710. Humana Press, New York, NY. https://doi.org/10.1007/978-1-4939-7498-6_22
Lu, C., G. Song, and J. Lin (2006), “Reactive oxygen species and their chemiluminescence-detection methods”, TrAC Trends in Analytical Chemistry, Vol. 25/10, Elsevier, Amsterdam, https://doi.org/10.1016/j.trac.2006.07.007
Nguyen Dinh Cat, A. et al. (2013), “Angiotensin II, NADPH oxidase, and redox signaling in the vasculature”, Antioxidants & redox signaling, Vol. 19/10, Mary Ann Liebert, Larchmont, https://doi.org/10.1089/ars.2012.4641
Ping, Z. et al. (2020), “Oxidative Stress in Radiation-Induced Cardiotoxicity”, Oxidative Medicine and Cellular Longevity, Vol. 2020, Hindawi, https://doi.org/10.1155/2020/3579143
Powers, S.K. and M.J. Jackson. (2008), “Exercise-Induced Oxidative Stress: Cellular Mechanisms and Impact on Muscle Force Production”, Physiological Reviews, Vol. 88/4, American Physiological Society, Rockville, https://doi.org/10.1152/physrev.00031.2007
Raimondi, V., F. Ciccarese and V. Ciminale. (2020), “Oncogenic pathways and the electron transport chain: a dangeROS liason”, British Journal of Cancer, Vol. 122/2, Nature Portfolio, London, https://doi.org/10.1038/s41416-019-0651-y
Seen, S. and L. Tong. (2018), “Dry eye disease and oxidative stress”, Acta Ophthalmologica, Vol. 96/4, John Wiley & Sons, Inc., Hoboken, https://doi.org/10.1111/aos.13526
Ungvari, Z. et al. (2013), “Ionizing Radiation Promotes the Acquisition of a Senescence-Associated Secretory Phenotype and Impairs Angiogenic Capacity in Cerebromicrovascular Endothelial Cells: Role of Increased DNA Damage and Decreased DNA Repair Capacity in Microvascular Radiosensitivity”, The Journals of Gerontology Series A: Biological Sciences and Medical Sciences, Vol. 68/12, Oxford University Press, Oxford, https://doi.org/10.1093/gerona/glt057.
Vargas-Mendoza, N. et al. (2021), “Oxidative Stress, Mitochondrial Function and Adaptation to Exercise: New Perspectives in Nutrition”, Life, Vol. 11/11, Multidisciplinary Digital Publishing Institute, Basel, https://doi.org/10.3390/life11111269
Wang, H. et al. (2019), “Radiation-induced heart disease: a review of classification, mechanism and prevention”, International Journal of Biological Sciences, Vol. 15/10, Ivyspring International Publisher, Sydney, https://doi.org/10.7150/ijbs.35460
Zhang, R. et al. (2009), “Blockade of AT1 receptor partially restores vasoreactivity, NOS expression, and superoxide levels in cerebral and carotid arteries of hindlimb unweighting rats”, Journal of applied physiology, Vol. 106/1, American Physiological Society, Rockville, https://doi.org/10.1152/japplphysiol.01278.2007.
Zhao, R. Z. et al. (2019), “Mitochondrial electron transport chain, ROS generation and uncoupling”, International journal of molecular medicine, Vol. 44/1, Spandidos Publishing Ltd., Athens, https://doi.org/10.3892/ijmm.2019.4188